preandiloid A (cpd32749) in ModelSEED biochemistry

formula C25H34O5, charge 0, mass 414.541; SMILES CC1=C2O[C@@]3(C)CC[C@H]4C(C)(C)[C@@H](O)CC[C@]4(C)[C@@H]3C[C@]2(C)C2=C(C(=O)OC2)C1=O; InChIKey AUWOMZBOFHKYQZ-CEMIOJIYSA-N

MetaCyc CPD-17333

Formed in:
- H+ + epoxyfarnesyl-5,7-dihydroxy-4,6-dimethylphthalide => preandiloid A (rxn44081)
Consumed in:
- Acceptor + preandiloid A <=> Donor-H2 + preandiloid B (rxn42750)